Organism: Homo sapiens

Regulation collected from pathway and interaction resources:
1. IRF3 (Interferon regulatory factor 3) activates [this gene product] [HINT, KEGG; PMID 11303025, 14668346, 19349300]
2. IRF7 (Interferon regulatory factor 7) activates [this gene product] [HINT, Wang; PMID 14668346, 19349300]
3. IL2 (Interleukin-2) activates [this gene product] [HPRD, Wang; PMID 3262520]
4. Signalling regulators without a cited paper, each activates [this gene product]: ADRA1D, CYRIB, FOS, IFNB1, IFNG, IFNL1, IL4, JUN, LBR, LTF, MAS1, MX1, MYOM2, RELA, STAT4, TICAM1, TLR7, TLR9 [Wang]; NFKB1 [KEGG, Wang]
5. Signalling regulators without a cited paper, each inhibits [this gene product]: MAP2K1, PRDM1, PTPN11, SOCS1, SOCS3 [Wang]
6. Signalling regulators without a cited paper, each acts on [this gene product]: RPS6KB1 [PhosphoPoint]
7. STAT1 (Signal transducer and activator of transcription 1-alpha/beta) activates (majority of sources) or inhibits [this gene product] [CytReg, ExTRI, RegNetwork, TRED, TRRUST, DoRothEA confidence A; PMID 10406469, 10586107, 11244574, 11566724, 11591697, 11909852, 11972347, 12356687, 12748307, 1315834, 14978477, 15467722, 15664995, 15714000, 17050680, 17374731, 1756724, 17617740, 17689680, 18024894, 1833631, 18562017, 18616672, 18778729, 19135978, 19561067, 20526365, 20585034, 21659501, 22252317, 22479354, 22589541, 23598529, 7796811, 8034722, 8444884, 8454630, 8509377, 8683106, 8805641, 9325014]
8. IRF1 (Interferon regulatory factor 1) induces transcription of [this gene product] [CytReg, ExTRI, TFe, TRRUST, DoRothEA confidence A; PMID 10321737, 10358173, 10406469, 11473119, 12077266, 12466898, 1371248, 14581002, 15722233, 1614874, 1712401, 17617740, 17785777, 19929594, 23542606, 23670564, 2475256, 27012395, 2911367, 7507207, 7559730, 7606736, 7687740, 7957048, 8004672, 8052267, 8062214, 8621447, 8805641, 9078371, 9315689, 9625761, 9831185]
9. IRF3 (Interferon regulatory factor 3) induces transcription of [this gene product] [CytReg, ExTRI, KEGG, TRRUST, DoRothEA confidence A; PMID 10048763, 10692430, 10933732, 10938111, 11162841, 11303025, 11473119, 12242290, 12821121, 15331713, 15741273, 16641293, 17785777, 19193793, 19349300, 20047764, 21795596, 22593165, 23028052, 24278020, 24535579, 27012395, 8524823, 9877175, 9891032]
10. IRF7 (Interferon regulatory factor 7) induces transcription of [this gene product] [CytReg, ExTRI, KEGG, NTNU.Curated, SIGNOR, TRRUST, DoRothEA confidence A; PMID 10692430, 10933732, 10938111, 11162841, 11303025, 11473119, 12077266, 12138184, 12242290, 15265881, 16175599, 16251417, 16612387, 17702615, 17785777, 19349300, 19798431, 21670437, 21940674, 27012395, 9877175]
11. NFKB1 complex induces transcription of [this gene product] [ExTRI, TRRUST; PMID 14572641, 15331713, 1542667, 16517601, 16641293, 1756724, 18272195, 18362156, 18390719, 19576240, 20047764, 22013119, 2495183, 8035474]
12. NFKB1+NFKB2 complex induces transcription of [this gene product] [ExTRI, TRRUST; PMID 14572641, 15331713, 1542667, 16517601, 16641293, 1756724, 18272195, 18362156, 18390719, 19576240, 20047764, 22013119, 2495183, 8035474]
13. NFKB1+REL complex induces transcription of [this gene product] [ExTRI, TRRUST; PMID 14572641, 15331713, 1542667, 16517601, 16641293, 1756724, 18272195, 18362156, 18390719, 19576240, 20047764, 22013119, 2495183, 8035474]
14. NFKB1+RELA complex induces transcription of [this gene product] [ExTRI, TRRUST; PMID 14572641, 15331713, 1542667, 16517601, 16641293, 1756724, 18272195, 18362156, 18390719, 19576240, 20047764, 22013119, 2495183, 8035474]
15. NFKB1+RELB complex induces transcription of [this gene product] [ExTRI, TRRUST; PMID 14572641, 15331713, 1542667, 16517601, 16641293, 1756724, 18272195, 18362156, 18390719, 19576240, 20047764, 22013119, 2495183, 8035474]
16. NFKB2 complex induces transcription of [this gene product] [ExTRI, TRRUST; PMID 14572641, 15331713, 1542667, 16517601, 16641293, 1756724, 18272195, 18362156, 18390719, 19576240, 20047764, 22013119, 2495183, 8035474]
17. NFKB2+REL complex induces transcription of [this gene product] [ExTRI, TRRUST; PMID 14572641, 15331713, 1542667, 16517601, 16641293, 1756724, 18272195, 18362156, 18390719, 19576240, 20047764, 22013119, 2495183, 8035474]
18. NFKB2+RELA complex induces transcription of [this gene product] [ExTRI, TRRUST; PMID 14572641, 15331713, 1542667, 16517601, 16641293, 1756724, 18272195, 18362156, 18390719, 19576240, 20047764, 22013119, 2495183, 8035474]
19. NFKB2+RELB complex induces transcription of [this gene product] [ExTRI, TRRUST; PMID 14572641, 15331713, 1542667, 16517601, 16641293, 1756724, 18272195, 18362156, 18390719, 19576240, 20047764, 22013119, 2495183, 8035474]
20. REL complex induces transcription of [this gene product] [ExTRI, TRRUST; PMID 14572641, 15331713, 1542667, 16517601, 16641293, 1756724, 18272195, 18362156, 18390719, 19576240, 20047764, 22013119, 2495183, 8035474]
21. RELA complex induces transcription of [this gene product] [ExTRI, TRRUST; PMID 14572641, 15331713, 1542667, 16517601, 16641293, 1756724, 18272195, 18362156, 18390719, 19576240, 20047764, 22013119, 2495183, 8035474]
22. RELA+RELB complex induces transcription of [this gene product] [ExTRI, TRRUST; PMID 14572641, 15331713, 1542667, 16517601, 16641293, 1756724, 18272195, 18362156, 18390719, 19576240, 20047764, 22013119, 2495183, 8035474]
23. RELB complex induces transcription of [this gene product] [ExTRI, TRRUST; PMID 14572641, 15331713, 1542667, 16517601, 16641293, 1756724, 18272195, 18362156, 18390719, 19576240, 20047764, 22013119, 2495183, 8035474]
24. REL+RELA complex induces transcription of [this gene product] [ExTRI, TRRUST; PMID 14572641, 15331713, 1542667, 16517601, 16641293, 1756724, 18272195, 18362156, 18390719, 19576240, 20047764, 22013119, 2495183, 8035474]
25. REL+RELB complex induces transcription of [this gene product] [ExTRI, TRRUST; PMID 14572641, 15331713, 1542667, 16517601, 16641293, 1756724, 18272195, 18362156, 18390719, 19576240, 20047764, 22013119, 2495183, 8035474]
26. IRF5 (Interferon regulatory factor 5) induces transcription of [this gene product] [CytReg, ExTRI, GOA, KEGG, TRRUST, DoRothEA confidence D; PMID 11303025, 12138184, 12600985, 15805103, 17301153, 18824541, 20935208, 21133648]
27. IRF8 (Interferon regulatory factor 8) induces transcription of [this gene product] [CytReg, ExTRI; PMID 10590072, 17702615, 17785777, 7678054]
28. RELA (Transcription factor p65) induces transcription of [this gene product] [ExTRI, KEGG, TRRUST, DoRothEA confidence A; PMID 15331713, 7957928, 8035474, 9446577]
29. NFKB1 (Nuclear factor NF-kappa-B p105 subunit) induces transcription of [this gene product] [ExTRI, KEGG, TRRUST, DoRothEA confidence A; PMID 15331713, 7957928, 8035474]
30. STAT2 (Signal transducer and activator of transcription 2) induces transcription of [this gene product] [ExTRI, NTNU.Curated, TRRUST, DoRothEA confidence D; PMID 15827155, 22280068]
31. BRCA1 (Breast cancer type 1 susceptibility protein) induces transcription of [this gene product] [TRRUST; PMID 17374731]
32. HDAC3 (Histone deacetylase 3) represses transcription of [this gene product] [TRRUST; PMID 22685561]
33. MAFB (Transcription factor MafB) induces transcription of [this gene product] [CytReg; PMID 20581830]
34. MYC (Myc proto-oncogene protein) represses transcription of [this gene product] [TRRUST, DoRothEA confidence D; PMID 16270532]
35. PITX1 (Pituitary homeobox 1) represses transcription of [this gene product] [TRRUST, DoRothEA confidence D; PMID 12242290]
36. Small molecules without a cited paper, each acts on [this gene product]: 57469 [CancerDrugsDB]

Intercellular roles and location: extracellular, ligand, secreted
SIGNOR pathways: SARS-CoV CYTOKINE STORM
SignaLink pathways: JAK/STAT; Toll-like receptor

Target: IFNA13
Identifier: P01562